Reaction: (Z)-1-(glutathion-S-yl)-N-hydroxy-omega-(methylsulfanyl)butan-1-imine + H2O = (Z)-1-(L-cysteinylglycin-S-yl)-N-hydroxy-omega-(methylsulfanyl)butan-1-imine + L-glutamate
Mass and charge balanced.
Compounds:
- (Z)-1-(glutathion-S-yl)-N-hydroxy-omega-(methylsulfanyl)butan-1-imine (MNXM10224; metacycM:CPD-12390), C15H25N4O7S2, charge -1, SMILES CSCCC/C(=N/O)SC[C@H](NC(=O)CC[C@H]([NH3+])C(=O)[O-])C(=O)NCC(=O)[O-]
- H2O (WATER; mnx:WATER), H2O, charge 0, SMILES [H]O[H]
- (Z)-1-(L-cysteinylglycin-S-yl)-N-hydroxy-omega-(methylsulfanyl)butan-1-imine (MNXM1363465; metacycM:CPD-12391), C10H19N3O4S2, charge 0, SMILES CSCCC/C(=N/O)SC[C@H]([NH3+])C(=O)NCC(=O)[O-]
- L-glutamate (MNXM741173; chebi:29985), C5H8NO4, charge -1, SMILES [NH3+][C@@H](CCC(=O)[O-])C(=O)[O-]

The same reaction in each source database:
- MetaCyc: (Z)-1-(glutathion-S-yl)-N-hydroxy-omega-(methylsulfanyl)butan-1-imine + H2O => (Z)-1-(L-cysteinylglycin-S-yl)-N-hydroxy-omega-(methylsulfanyl)butan-1-imine + L-glutamate
- ModelSEED: H2O + 4-methylthiobutylhydroximoyl-glutathione = L-Glutamate + 4-methylthiobutylhydroximoyl-cysteinylglycine

Names: RXN-11430.c; glucosinolate gamma-glutamyl hydrolase
EC numbers: 3.4.19.16 (glucosinolate gamma-glutamyl hydrolase)
Source identifiers: MetaCyc RXN-11430, ModelSEED rxn21819
MetaNetX MNXR116934
